Reaction: H2O + Succinamate <-> NH3 + Succinate (SABIO-RK)

Pseudomonas sp.: 1-carboxybiuret hydrolase (EC 3.5.1.131), atzG (A0A384E126), atzE (Q936X3), atzE (Q936X3). Source: An unexpected vestigial protein complex reveals the evolutionary origins of an s-triazine catabolic enzyme (PMID 29523689).
  - Succinamate + H2O => NH3 + Succinate; rate law Michaelis-Menten; recombinant; kcat/Km(Succinamate) 3.6e+04 M^-1 s^-1, kcat 19 ± 0.4 s^-1, Km(Succinamate) 0.000523 ± 3e-05 M
Rattus norvegicus: omega-amidase (EC 3.5.1.3).
  - H2O + Succinamate => NH3 + Succinate; rate law Michaelis-Menten; pH 8, 30 °C; Km(Succinamate) 0.0002 M, Vmax 2.667e-05 mol s^-1 g^-1